a ganglioside GM1b (d18:1(4E)) + CMP-N-acetyl-beta-neuraminate = a ganglioside GD1c (d18:1(4E)) + CMP + H(+)
Rhea reaction RHEA:47576

Left side:
- a ganglioside GM1b (d18:1(4E)) [α-Neu5Ac-(2→3)-β-D-Gal-(1→3)-β-D-GalNAc-(1→4)-β-D-Gal-(1→4)-β-D-Glc-(1↔1')-Cer(1−)]: CHEBI:78568; formula C56H95N3O31R, charge -1; SMILES *C(=O)N[C@@H](CO[C@@H]1O[C@H](CO)[C@@H](O[C@@H]2O[C@H](CO)[C@H](O[C@@H]3O[C@H](CO)[C@H](O)[C@H](O[C@@H]4O[C@H](CO)[C@H](O)[C@H](O[C@]5(C(=O)[O-])C[C@H](O)[C@@H](NC(C)=O)[C@H]([C@H](O)[C@H](O)CO)O5)[C@H]4O)[C@H]3NC(C)=O)[C@H](O)[C@H]2O)[C@H](O)[C@H]1O)[C@H](O)/C=C/CCCCCCCCCCCCC
- CMP-N-acetyl-beta-neuraminate [CMP-N-acetyl-β-neuraminate(2−)]: CHEBI:57812; formula C20H29N4O16P, charge -2; SMILES CC(=O)N[C@H]1[C@H]([C@H](O)[C@H](O)CO)O[C@](OP(=O)([O-])OC[C@H]2O[C@@H](n3ccc(N)nc3=O)[C@H](O)[C@@H]2O)(C(=O)[O-])C[C@@H]1O
Right side:
- a ganglioside GD1c (d18:1(4E)) [α-Neu5Ac-(2→8)-α-Neu5Ac-(2→3)-β-D-Gal-(1→3)-β-D-GalNac-(1→4)-β-D-Gal-(1→4)-β-D-Glc-(1↔1')-Cer(2−)]: CHEBI:87787; formula C67H111N4O39R, charge -2; SMILES *C(=O)N[C@@H](CO[C@@H]1O[C@H](CO)[C@@H](O[C@@H]2O[C@H](CO)[C@H](O[C@@H]3O[C@H](CO)[C@H](O)[C@H](O[C@@H]4O[C@H](CO)[C@H](O)[C@H](O[C@]5(C(=O)[O-])C[C@H](O)[C@@H](NC(C)=O)[C@H]([C@H](O)[C@@H](CO)O[C@]6(C(=O)[O-])C[C@H](O)[C@@H](NC(C)=O)[C@H]([C@H](O)[C@H](O)CO)O6)O5)[C@H]4O)[C@H]3NC(C)=O)[C@H](O)[C@H]2O)[C@H](O)[C@H]1O)[C@H](O)/C=C/CCCCCCCCCCCCC
- CMP [cytidine 5'-monophosphate(2−)]: CHEBI:60377; formula C9H12N3O8P, charge -2; SMILES Nc1ccn([C@@H]2O[C@H](COP(=O)([O-])[O-])[C@@H](O)[C@H]2O)c(=O)n1
- H(+) [hydron]: CHEBI:15378; formula H, charge 1; SMILES [H+]
Reaction SMILES (left to right): *C(=O)N[C@@H](CO[C@@H]1O[C@H](CO)[C@@H](O[C@@H]2O[C@H](CO)[C@H](O[C@@H]3O[C@H](CO)[C@H](O)[C@H](O[C@@H]4O[C@H](CO)[C@H](O)[C@H](O[C@]5(C(=O)[O-])C[C@H](O)[C@@H](NC(C)=O)[C@]([H])([C@H](O)[C@H](O)CO)O5)[C@H]4O)[C@H]3NC(C)=O)[C@H](O)[C@H]2O)[C@H](O)[C@H]1O)[C@H](O)/C=C/CCCCCCCCCCCCC.[H][C@@]1([C@H](O)[C@H](O)CO)O[C@](OP(=O)([O-])OC[C@H]2O[C@@H](N3C=CC(N)=NC3=O)[C@H](O)[C@@H]2O)(C(=O)[O-])C[C@H](O)[C@H]1NC(C)=O>>*C(=O)N[C@@H](CO[C@@H]1O[C@H](CO)[C@@H](O[C@@H]2O[C@H](CO)[C@H](O[C@@H]3O[C@H](CO)[C@H](O)[C@H](O[C@@H]4O[C@H](CO)[C@H](O)[C@H](O[C@]5(C(=O)[O-])C[C@H](O)[C@@H](NC(C)=O)[C@]([H])([C@H](O)[C@@H](CO)O[C@]6(C(=O)[O-])C[C@H](O)[C@@H](NC(C)=O)[C@]([H])([C@H](O)[C@H](O)CO)O6)O5)[C@H]4O)[C@H]3NC(C)=O)[C@H](O)[C@H]2O)[C@H](O)[C@H]1O)[C@H](O)/C=C/CCCCCCCCCCCCC.NC1=NC(=O)N([C@@H]2O[C@H](COP(=O)([O-])[O-])[C@@H](O)[C@H]2O)C=C1.[H+]
Status: approved, chemically balanced.
Specific form of: a ganglioside GM1b + CMP-N-acetyl-beta-neuraminate = a ganglioside GD1c + CMP + H(+) (RHEA:48916)

Enzymes curated in Swiss-Prot (12 proteins, 7 organisms):
- Homo sapiens (Human): ST8SIA5, Alpha-2,8-sialyltransferase 8E (O15466; physiological direction left-to-right; experimental; PMID:9199191); ST8SIA6, Alpha-2,8-sialyltransferase 8F (P61647; by similarity); ST8SIA1, Alpha-N-acetylneuraminide alpha-2,8-sialyltransferase (Q92185; physiological direction left-to-right; experimental; PMID:8706663)
- Mus musculus (Mouse): St8sia5, Alpha-2,8-sialyltransferase 8E (P70126; physiological direction left-to-right; by similarity); St8sia1, Alpha-N-acetylneuraminide alpha-2,8-sialyltransferase (Q64687; physiological direction left-to-right; experimental; PMID:8910600); St8sia6, Alpha-2,8-sialyltransferase 8F (Q8K4T1; experimental; PMID:11980897)
- Bos taurus (Bovine): ST8SIA1, Alpha-N-acetylneuraminide alpha-2,8-sialyltransferase (Q6ZXD2; physiological direction left-to-right; by similarity)
- Pan troglodytes (Chimpanzee): ST8SIA1, Alpha-N-acetylneuraminide alpha-2,8-sialyltransferase (P61642; physiological direction left-to-right; by similarity); ST8SIA6, Alpha-2,8-sialyltransferase 8F (P61648; by similarity)
- Rattus norvegicus (Rat): St8sia5, Alpha-2,8-sialyltransferase 8E (Q6ZXC8; physiological direction left-to-right; by similarity)
- Xenopus laevis (African clawed frog): st8sia1, Alpha-N-acetylneuraminide alpha-2,8-sialyltransferase (Q6ZXA0; physiological direction left-to-right; by similarity)
- Xenopus tropicalis (Western clawed frog) (Silurana tropicalis): st8sia1, Alpha-N-acetylneuraminide alpha-2,8-sialyltransferase (Q6DNG6; physiological direction left-to-right; by similarity)

Literature: PMID:9199191
